ARRB2 (arrestin beta 2)
Bos taurus, PhosphoSitePlus regulatory sites

Protein type: Adaptor/scaffold
UniProt: P32120-2

Modified sites with a known effect (5):
- K293 sumoylation: RGLALDGkLKHEDTN | domain Arrestin_C | function: molecular association, regulation | protein binding: AP-2 beta (induced) | note: GPCR endocytosis induced | PMID 21118812
- K295 sumoylation: LALDGKLkHEDTNLA | domain Arrestin_C | function: molecular association, regulation | protein binding: AP-2 beta (induced) | note: GPCR endocytosis induced | PMID 21118812
- T382 phosphorylation: EFETNYAtDDDIVFE | function: molecular association, regulation | protein binding: TRPV1 (disrupted) | PMID 23360390
- K397 sumoylation: DFARLRLkGLKDEDY | function: molecular association, regulation | protein binding: AP-2 beta (induced) | note: GPCR endocytosis induced | PMID 21118812
- K400 sumoylation: RLRLKGLkDEDYDDQ | function: molecular association, regulation | protein binding: AP-2 beta (induced) | note: GPCR endocytosis induced | PMID 21118812
